4-HADNT C-glucoside (cpd22689) in ModelSEED biochemistry

formula C13H17N3O10, charge 0, mass 375.0; SMILES Cc1c([N+](=O)[O-])cc(NO)c(C2O[C@H](CO)[C@@H](O)[C@H](O)[C@H]2O)c1[N+](=O)[O-]; InChIKey PQZHEDVVKNTFII-DDSNRORXSA-N

Synonyms: 4-hydroxylamino-2,6-dinitrotoluene 3C-glucoside; 4-hydroxylamino-2,6-dinitrotoluene C-glucoside

MetaCyc CPD-10458

Formed in:
- 4-Hydroxylamino-2,6-dinitrotoluene + UDP-GLUCOSE => UDP + H+ + 4-HADNT C-glucoside (rxn25808)
- UDP-glucose + 4-Hydroxylamino-2,6-dinitrotoluene => UDP + H+ + 4-HADNT C-glucoside (rxn44944)